Ortholog: uncharacterized protein
KEGG ortholog K09961

Functional classification:
- KEGG Orthology (KO) > Not Included in Pathway or Brite > Poorly characterized > Function unknown

Cross-references:
- COG: COG3567
